A biochemical reaction

Equation
P1,P3-Bis(5'-adenosyl) triphosphate + H2O <=> ADP + AMP

Compounds
* H2O (C00001, H2O)
* ADP (C00008, C10H15N5O10P2)
* AMP (C00020, C10H14N5O7P)
* P1,P3-Bis(5'-adenosyl) triphosphate (C06197, C20H27N10O16P3)

Substrate-product pairs
* ADP / P1,P3-Bis(5'-adenosyl) triphosphate (RC00002)
* AMP / P1,P3-Bis(5'-adenosyl) triphosphate (RC00002)

Pathways
* Purine metabolism (map00230)
* Metabolic pathways (map01100)

Name of this reaction: P1,P3-bis(5'-adenosyl)-triphosphate adenylohydrolase
KEGG reaction R00187

Enzymes
* bis(5'-adenosyl)-triphosphatase (EC 3.6.1.29)

Orthologs
* bis(5'-adenosyl)-triphosphatase (FHIT, K01522): human FHIT; budding yeast HNT2; Arabidopsis FHIT
* ectonucleotide pyrophosphatase/phosphodiesterase family member 4 (ENPP4, K18424): human ENPP4

Cross-references
* RHEA: 13896
